Pathway figure: Cellular innate response to rotavirus infection
Paper: Inflammatory and oxidative stress in rotavirus infection. Carlos A Guerrero, et al. World J Virol. 2016 May 12;5(2):38-62. PMC4861870, Figure 3
Candidate Homo sapiens genes, from OCR of the figure and alias matching: TLR3, MAVS, STAT1, STAT2, IRF3, IRF7

Caption: Cellular innate response to rotavirus infection. During rotavirus internalization viral nucleic acid may be exposed and recognized by either Toll-like receptors (TLR3) or intracellular RIG-I-like receptors (RLRs). Activated RLRs can bind and activate mitochondrial antiviral-signaling protein (MAVS), which recruits a signaling complex needed to activate cytoplasmic transcription factors including interferon regulatory factor 3 (IRF3) and nuclear factor-κB (NF-κB). On the other hand, activation of endosomal TLR3 facilitates the adaptor TRIF recruitment, which allows the recruitment of signaling molecules such as IKKs that phosphorylate IRF3 or NF-κB. Phosphorylated IRF3 is dimerized and then translocated to the nucleus. Signaling pathways induced by rotavirus infection produce phosphorylation of IκB (inhibitor of NF-κB) and its subsequent ubiquitination and proteasomal degradation mediated by SCFβ-TrCP E3 ligase. This signaling pathway leads to NF-κB translocation to the nucleus where, jointly with IRF3 and IRF7, binds to the interferon (IFN)-β promoter for transcription of IFN-β mRNA. Rotavirus can early counteract signaling pathways of innate response by NSP1-mediated degradation of IRF3 and IRF7. NSP1 encoded by some rotavirus strains can target SCFβ-TrCP for proteasomal degradation, whereas NSP1 from other strains has been implicated in the direct inhibition of the IFN-mediated STAT1 activation. NSP3 can interfere with the translation of cellular-encoded proteins including those induced by the IFN signaling. The viroplasm, which includes some viral non-structural proteins (NSP2/5/6), can protect viral RNAs from being recognized by some pattern-recognition receptors (RIG-I, MDA-5, among others) involved in antiviral response. MIT, ER and PROT are indicated. IKK: IκB kinase; MIT: Mitochondria; ER: Endoplasmic reticulum; PROT: Proteasome; TNF: Tumor necrosis factor.
